Reaction class: C1a-C2a:N1b+*-*+O0:*-*
KEGG reaction class RC00557 (atom-type changes at the reaction centre, the different atoms and the matched atoms)

[Substrate-product pairs]
  Formaldehyde / Sarcosine
  Formaldehyde / Dimethylamine
  Formaldehyde / N-Methyl-L-glutamate
  Formaldehyde / N6-Methyl-L-lysine
  Formaldehyde / N-Methyl-L-amino acid
  Formaldehyde / Protein N6-methyl-L-lysine
  Formaldehyde / 4-Methylaminobutyrate

[Reactions]
  N-Methyl-L-glutamate + Acceptor + H2O <=> L-Glutamate + Formaldehyde + Reduced acceptor (R00609)
  Sarcosine + H2O + Oxygen <=> Glycine + Formaldehyde + Hydrogen peroxide (R00610)
  N6-Methyl-L-lysine + H2O + Oxygen <=> L-Lysine + Formaldehyde + Hydrogen peroxide (R00612)
  N-Methyl-L-amino acid + H2O + Oxygen <=> L-Amino acid + Formaldehyde + Hydrogen peroxide (R01264)
  Dimethylamine + H2O + Electron-transferring flavoprotein <=> Methylamine + Formaldehyde + Reduced electron-transferring flavoprotein (R01588)
  Protein N6-methyl-L-lysine + 2-Oxoglutarate + Oxygen <=> Protein lysine + Succinate + Formaldehyde + CO2 (R09511)
  4-Methylaminobutyrate + Oxygen + H2O <=> 4-Aminobutanoate + Formaldehyde + Hydrogen peroxide (R10102)

[Pathways]
  Methane metabolism (rn00680)
  Metabolic pathways (rn01100)
  Microbial metabolism in diverse environments (rn01120)

[Orthologs]
  sarcosine oxidase [EC:1.5.3.1] (K00301)
  sarcosine oxidase, subunit alpha [EC:1.5.3.24 1.5.3.1] (K00302)
  sarcosine oxidase, subunit beta [EC:1.5.3.24 1.5.3.1] (K00303)
  sarcosine oxidase, subunit delta [EC:1.5.3.24 1.5.3.1] (K00304)
  sarcosine oxidase, subunit gamma [EC:1.5.3.24 1.5.3.1] (K00305)
  sarcosine oxidase / L-pipecolate oxidase [EC:1.5.3.1 1.5.3.7] (K00306)
  dimethylamine/trimethylamine dehydrogenase [EC:1.5.8.1 1.5.8.2] (K00317)
  4-methylaminobutanoate oxidase (formaldehyde-forming) [EC:1.5.3.19] (K19191)
  methylglutamate dehydrogenase subunit A [EC:1.5.99.5] (K22084)
  methylglutamate dehydrogenase subunit B [EC:1.5.99.5] (K22085)
  methylglutamate dehydrogenase subunit C [EC:1.5.99.5] (K22086)
  methylglutamate dehydrogenase subunit D [EC:1.5.99.5] (K22087)
